Ortholog: L-cystine transport system substrate-binding protein
KEGG ortholog K02424
Symbol: tcyA, tcyJ, fliY

Pathways:
- ABC transporters (map02010)
- Flagellar assembly (map02040)

Functional classification:
- KEGG Orthology (KO) > Brite Hierarchies > Protein families: signaling and cellular processes > Transporters
- KEGG Orthology (KO) > Brite Hierarchies > Protein families: signaling and cellular processes > Bacterial motility proteins
- Transporters > ABC transporters, prokaryotic type > Phosphate and amino acid transporters > Cystine transporter
- Bacterial motility proteins > Flagellar system > Flagellar assembly proteins > Others

Genes in model organisms:
- Escherichia coli K-12 MG1655: tcyJ
- Bacillus subtilis subsp. subtilis 168: yckB, tcyA
- Pseudomonas aeruginosa PAO1: PA0314

Cross-references:
- COG: COG0834
- GO: 0015184
- TC: 3.A.1.3.10 3.A.1.3.14 3.A.1.3.28

References:
- Burguiere P et al. Three different systems participate in L-cystine uptake in Bacillus subtilis. J Bacteriol 186:4875-84 (2004) doi:10.1128/JB.186.15.4875-4884.2004
- Ohtsu I et al. The L-cysteine/L-cystine shuttle system provides reducing equivalents to the periplasm in Escherichia coli. J Biol Chem 285:17479-87 (2010) doi:10.1074/jbc.M109.081356
